Type: antibody, approved drug

Targets:
1. programmed cell death 1 (CD279) [PDCD1] (antibody, binding, selective; pKd 8.2; human; PMID 28265006)
2. programmed cell death 1 (CD279) [PDCD1] (antibody, binding, selective; pKd 9.2; human; PMID 28265006)
3. programmed cell death 1 (CD279) (antibody, binding; pKd 9.3; monkey; PMID 28265006)
4. programmed cell death 1 (CD279) (antibody, binding; pKd 8.1; monkey; PMID 28265006)

Ligand: cemiplimab